PTH4 and PTH3/RSO55 Scer stalled-ribosome rescue factors
GO-CAM causal activity model. Organism: Saccharomyces cerevisiae S288C.

Activities:
1. peptidyl-tRNA hydrolase activity, enabled by RSO55 [PMID 33686140]
   occurs in: mitochondrion [PMID 14562095, PMID 17054397]
   part of: mitochondrial translation [PMID 33686140]
2. peptidyl-tRNA hydrolase activity, enabled by PTH4 [PMID 33686140]
   occurs in: mitochondrial large ribosomal subunit [PMID 25683707]
   part of: mitochondrial translation [PMID 33686140]

Gene products: PTH4, RSO55